Target: FAM78A
Organism: Homo sapiens
Identifier: Q5JUQ0
Protein name: Protein FAM78A

Regulation collected from pathway and interaction resources:
- ZNF263 (Zinc finger protein 263) regulates transcription of FAM78A [ENCODE-proximal, PAZAR, ReMap, DoRothEA confidence B; PMID 19887448]